ADAM29 (ADAM metallopeptidase domain 29)
Signalling relations curated in SPIKE. Organism: Homo sapiens.

Interacts with: ABI2 (Y2H) [PMID 12463424]